CPD-18714 (cpd36232) in ModelSEED biochemistry

formula C53H94O16R5S, charge -1; SMILES *CCCCCCCCCCCCCCC(=O)O[C@H]1[C@@H](O[C@H]2O[C@H](CO)[C@@H](O)[C@H](O)[C@H]2OS(=O)(=O)[O-])O[C@H](CO)[C@@H](O)[C@@H]1OC(=O)[C@@H](C)C[C@@H](C)C[C@@H](C)C[C@@H](C)C[C@@H](C)C[C@@H](C)C[C@@H](C)[C@H](*)[C@@H](*)[C@H](*)CC*

Synonyms: a 3'-(hydroxy)phthioceranyl-2'-palmitoyl(stearoyl)-2-O-sulfo-alpha,alpha-trehalose

MetaCyc CPD-18714

Formed in:
- hydroxy-phthioceranyl-PKS2 + CPD-18715 <=> ACP + CPD-18714 (rxn46605)
Consumed in:
- 3 CPD-18714 <=> CPD-18716 + 2 CPD-18715 (rxn42583)